Complex: Myosin class II complex, MYL1-MYL2-MYH1 variant
Organism: Homo sapiens
Complex Portal accession: CPX-26732
Also called: Fast skeletal muscle myosin essential ight chain complex; Myosin II complex
Assembly: Heterohexamer

Building block of the fast skeletal muscle class II myosin bipolar filament, responsible for ATP-dependent sliding of actin filaments during muscle contraction. Forms a hexameric motor complex composed of two myosin heavy chains (MHC) associated with two essential light chains (MLC) and two regulatory light chains (MLC-2). The myosin heavy chain motor domains mediate ATP-dependent interaction with F-actin, while the neck region, stabilized by bound light chains, acts as a rigid lever arm that amplifies conformational changes within the motor domain into a large mechanical power stroke, generating force and directed movement along actin filaments.

Properties: Myosin heads, also termed crossbridges or subfragment 1 (S1), comprise the motor domain (MD), which is responsible for ATP hydrolysis and actin binding, and a neck region or light-chain-binding domain (LCD), which associates with one essential light chain (ELC) and one regulatory light chain (RLC) and functions as a lever responsible for filament sliding during contraction. The tail is an alpha-helical coiled-coil formed by the C-terminal halves of the two heavy chains and both constitutes the heavy-chain dimerization interface and drives bipolar filament assembly.

Gene Ontology: sarcomere (GO:0030017); muscle myosin complex (GO:0005859); actin filament-based movement (GO:0030048); microfilament motor activity (GO:0000146)

Components:
MYL1 (Myosin light chain 1/3, skeletal muscle isoform, UniProt P05976), 2 copies
MYL2 (Myosin regulatory light chain 2, ventricular/cardiac muscle isoform, UniProt P10916), 2 copies
MYH1 (Myosin-1, UniProt P12882), 2 copies

Evidence: biological system reconstruction evidence based on inference from background scientific knowledge used in manual assertion (ECO:0005547)
References: PMID 17823310, PMID 16563742, PMID 10722873